Organism: Oryctolagus cuniculus (Rabbit)

Member: Cytochrome P450 1A1, gene CYP1A1, UniProt P05176, EC 1.14.14.1, 4.2.1.152
  an alcohol + oxidized [NADPH--hemoprotein reductase] + H2O + H(+) => an organic molecule + reduced [NADPH--hemoprotein reductase] + O2 [RHEA:17149]
  estrone + reduced [NADPH--hemoprotein reductase] + O2 => 2-hydroxyestrone + oxidized [NADPH--hemoprotein reductase] + H2O + H(+) [RHEA:47208]
  estrone + reduced [NADPH--hemoprotein reductase] + O2 => 4-hydroxyestrone + oxidized [NADPH--hemoprotein reductase] + H2O + H(+) [RHEA:47292]
  estrone + reduced [NADPH--hemoprotein reductase] + O2 => 6alpha-hydroxyestrone + oxidized [NADPH--hemoprotein reductase] + H2O + H(+) [RHEA:47308]
  estrone + reduced [NADPH--hemoprotein reductase] + O2 => 15alpha-hydroxyestrone + oxidized [NADPH--hemoprotein reductase] + H2O + H(+) [RHEA:47312]
  estrone + reduced [NADPH--hemoprotein reductase] + O2 => 16alpha-hydroxyestrone + oxidized [NADPH--hemoprotein reductase] + H2O + H(+) [RHEA:47204]
  17beta-estradiol + reduced [NADPH--hemoprotein reductase] + O2 => 2-hydroxy-17beta-estradiol + oxidized [NADPH--hemoprotein reductase] + H2O + H(+) [RHEA:47212]
  17beta-estradiol + reduced [NADPH--hemoprotein reductase] + O2 => 4-hydroxy-17beta-estradiol + oxidized [NADPH--hemoprotein reductase] + H2O + H(+) [RHEA:47280]
  17beta-estradiol + reduced [NADPH--hemoprotein reductase] + O2 => 6alpha-hydroxy-17beta-estradiol + oxidized [NADPH--hemoprotein reductase] + H2O + H(+) [RHEA:47284]
  17beta-estradiol + reduced [NADPH--hemoprotein reductase] + O2 => 7alpha-hydroxy-17beta-estradiol + oxidized [NADPH--hemoprotein reductase] + H2O + H(+) [RHEA:47288]
  17beta-estradiol + reduced [NADPH--hemoprotein reductase] + O2 => 15alpha-hydroxy-17beta-estradiol + oxidized [NADPH--hemoprotein reductase] + H2O + H(+) [RHEA:47276]
  (5Z,8Z,11Z)-eicosatrienoate + reduced [NADPH--hemoprotein reductase] + O2 => 19-hydroxy-(5Z,8Z,11Z)-eicosatrienoate + oxidized [NADPH--hemoprotein reductase] + H2O + H(+) [RHEA:50076]
  (5Z,8Z,11Z,14Z)-eicosatetraenoate + reduced [NADPH--hemoprotein reductase] + O2 => 16-hydroxy-(5Z,8Z,11Z,14Z)-eicosatetraenoate + oxidized [NADPH--hemoprotein reductase] + H2O + H(+) [RHEA:49972]
  (5Z,8Z,11Z,14Z)-eicosatetraenoate + reduced [NADPH--hemoprotein reductase] + O2 => 17-hydroxy-(5Z,8Z,11Z,14Z)-eicosatetraenoate + oxidized [NADPH--hemoprotein reductase] + H2O + H(+) [RHEA:49968]
  (5Z,8Z,11Z,14Z)-eicosatetraenoate + reduced [NADPH--hemoprotein reductase] + O2 => 18-hydroxy-(5Z,8Z,11Z,14Z)-eicosatetraenoate + oxidized [NADPH--hemoprotein reductase] + H2O + H(+) [RHEA:39811]
  (5Z,8Z,11Z,14Z)-eicosatetraenoate + reduced [NADPH--hemoprotein reductase] + O2 => 19-hydroxy-(5Z,8Z,11Z,14Z)-eicosatetraenoate + oxidized [NADPH--hemoprotein reductase] + H2O + H(+) [RHEA:39759]
  (5Z,8Z,11Z,14Z,17Z)-eicosapentaenoate + reduced [NADPH--hemoprotein reductase] + O2 => 19-hydroxy-(5Z,8Z,11Z,14Z,17Z)-eicosapentaenoate + oxidized [NADPH--hemoprotein reductase] + H2O + H(+) [RHEA:39787]
  (5Z,8Z,11Z,14Z)-eicosatetraenoate + reduced [NADPH--hemoprotein reductase] + O2 => (8R,9S)-epoxy-(5Z,11Z,14Z)-eicosatrienoate + oxidized [NADPH--hemoprotein reductase] + H2O + H(+) [RHEA:49884]
  (5Z,8Z,11Z,14Z)-eicosatetraenoate + reduced [NADPH--hemoprotein reductase] + O2 => (11R,12S)-epoxy-(5Z,8Z,14Z)-eicosatrienoate + oxidized [NADPH--hemoprotein reductase] + H2O + H(+) [RHEA:49880]
  (5Z,8Z,11Z,14Z)-eicosatetraenoate + reduced [NADPH--hemoprotein reductase] + O2 => (14S,15R)-epoxy-(5Z,8Z,11Z)-eicosatrienoate + oxidized [NADPH--hemoprotein reductase] + H2O + H(+) [RHEA:49856]
  (5Z,8Z,11Z,14Z)-eicosatetraenoate + reduced [NADPH--hemoprotein reductase] + O2 => (14R,15S)-epoxy-(5Z,8Z,11Z)-eicosatrienoate + oxidized [NADPH--hemoprotein reductase] + H2O + H(+) [RHEA:49860]
  (5Z,8Z,11Z,14Z,17Z)-eicosapentaenoate + reduced [NADPH--hemoprotein reductase] + O2 => (17R,18S)-epoxy-(5Z,8Z,11Z,14Z)-eicosatetraenoate + oxidized [NADPH--hemoprotein reductase] + H2O + H(+) [RHEA:39779]
  (4Z,7Z,10Z,13Z,16Z,19Z)-docosahexaenoate + reduced [NADPH--hemoprotein reductase] + O2 => (19S,20R)-epoxy-(4Z,7Z,10Z,13Z,16Z)-docosapentaenoate + oxidized [NADPH--hemoprotein reductase] + H2O + H(+) [RHEA:52124]
  (4Z,7Z,10Z,13Z,16Z,19Z)-docosahexaenoate + reduced [NADPH--hemoprotein reductase] + O2 => (19R,20S)-epoxy-(4Z,7Z,10Z,13Z,16Z)-docosapentaenoate + oxidized [NADPH--hemoprotein reductase] + H2O + H(+) [RHEA:52120]
  all-trans-retinol + reduced [NADPH--hemoprotein reductase] + O2 => all-trans-retinal + oxidized [NADPH--hemoprotein reductase] + 2 H2O + H(+) [RHEA:42092]
  all-trans-retinal + reduced [NADPH--hemoprotein reductase] + O2 => all-trans-retinoate + oxidized [NADPH--hemoprotein reductase] + H2O + 2 H(+) [RHEA:42088]
  (13S)-hydroperoxy-(9Z,11E)-octadecadienoate => 13-oxo-(9Z,11E)-octadecadienoate + H2O [RHEA:48716]
  (12S)-hydroperoxy-(5Z,8Z,10E,14Z)-eicosatetraenoate => 12-oxo-(5Z,8Z,10E,14Z)-eicosatetraenoate + H2O [RHEA:37947]
  (15S)-hydroperoxy-(5Z,8Z,11Z,13E)-eicosatetraenoate => 15-oxo-(5Z,8Z,11Z,13E)-eicosatetraenoate + H2O [RHEA:48636]
  (5S)-hydroperoxy-(6E,8Z,11Z,14Z)-eicosatetraenoate => 5-oxo-(6E,8Z,11Z,14Z)-eicosatetraenoate + H2O [RHEA:48632]
  Cofactors: heme
  Location: Endoplasmic reticulum membrane; Peripheral membrane protein. Mitochondrion inner membrane; Peripheral membrane protein. Microsome membrane; Peripheral membrane protein. Cytoplasm
  Function: A cytochrome P450 monooxygenase involved in the metabolism of various endogenous substrates, including fatty acids, steroid hormones and vitamins. Mechanistically, uses molecular oxygen inserting one oxygen atom into a substrate, and reducing the second into a water molecule, with two electrons provided by NADPH via cytochrome P450 reductase (CPR; NADPH-ferrihemoprotein reductase). Catalyzes the hydroxylation of carbon-hydrogen bonds. Exhibits high catalytic activity for the formation of hydroxyestrogens from estrone (E1) and 17beta-estradiol (E2), namely 2-hydroxy E1 and E2, as well as D-ring hydroxylated E1 and E2 at the C15alpha and C16alpha positions. Displays different regioselectivities for polyunsaturated fatty acids (PUFA) hydroxylation. Catalyzes the epoxidation of double bonds of certain PUFA. Converts arachidonic acid toward epoxyeicosatrienoic acid (EET) regioisomers, 8,9-, 11,12-, and 14,15-EET, that function as lipid mediators in the vascular system. Displays an absolute stereoselectivity in the epoxidation of eicosapentaenoic acid (EPA) producing the 17(R),18(S) enantiomer. May play an important role in all-trans retinoic acid biosynthesis in extrahepatic tissues. Catalyzes two successive oxidative transformation of all-trans retinol to all-trans retinal and then to the active form all-trans retinoic acid. May also participate in eicosanoids metabolism by converting hydroperoxide species into oxo metabolites (lipoxygenase-like reaction, NADPH-independent).
  Evidence for the pathway: by similarity

Pathway: Steroid hormone biosynthesis in Oryctolagus cuniculus (Rabbit).
